GRB2-associated and regulator of MAPK protein 2 (gene GAREM2, UniProt Q75VX8, HMDBP13416); also called GRB2-associated and regulator of MAPK1-like

Organism: Homo sapiens
Specific function: Probable adapter protein that may provide a link between cell surface epidermal growth factor receptor and the MAPK/ERK signaling pathway.
Domains: CABIT (PF12736)

Associated metabolites
Epidermal growth factor

References
PMID 15815621, PMID 9853615, PMID 23186163